# Histamine (made or released through HDC)
Organism: Homo sapiens

Receptors in cell-cell communication lists:
1. HRH1 (Histamine H1 receptor): listed by CellPhoneDB v5; Signaling by Histamine; ligand-receptor
2. HRH2 (Histamine H2 receptor): listed by CellPhoneDB v5; Signaling by Histamine; ligand-receptor
3. HRH3 (Histamine H3 receptor): listed by CellPhoneDB v5; Signaling by Histamine; ligand-receptor
4. HRH4 (Histamine H4 receptor): listed by CellPhoneDB v5; Signaling by Histamine; ligand-receptor